# IRF1 (interferon regulatory factor 1)

Organism: Homo sapiens
Source: CollecTRI
Content: signed transcription factor to target gene interactions collected from curated and text-mined resources

Activated targets (59):
- BBC3 (BCL2 binding component 3): ExTRI, NTNU curated; PMID 19851330
- CASP1 (caspase 1): ExTRI, GEREDB; PMID 11180100, 11948692, 15467738, 16135520, 17725714, 7637809, 9931097
- CASP7 (caspase 7): TRRUST; PMID 10918594
- CASP8 (caspase 8): ExTRI, HTRI, NTNU curated; PMID 14993214, 17036321, 22427665, 23255602
- CASP9 (caspase 9): GEREDB; PMID 19362089
- CCL19 (C-C motif chemokine ligand 19): CytReg, ExTRI, GEREDB, NTNU curated; PMID 17182562
- CCL2 (C-C motif chemokine ligand 2): CytReg, ExTRI; PMID 11888675, 21760952
- CCL5 (C-C motif chemokine ligand 5): CytReg, ExTRI, TRRUST; PMID 10385645, 10713367, 10926836, 11413310, 12165487, 12388374, 15860458, 16707500, 17565659, 20861350, 22292067
- CD200 (CD200 molecule): ExTRI, NTNU curated; PMID 19386363
- CD274 (CD274 molecule): ExTRI, NTNU curated; PMID 16413538
- CD40 (CD40 molecule): ExTRI, TRRUST; PMID 18694960
- CEACAM1 (CEA cell adhesion molecule 1): DoRothEA-A, ExTRI, HTRI, TRRUST; PMID 21050451
- CIITA (class II major histocompatibility complex transactivator): ExTRI, NTNU curated, TRRUST; PMID 10202014, 10505975, 10557076, 10956389, 11464288, 11675374, 11981818, 12052885, 12493643, 14530341, 17346795, 17395590 and 1 more
- CTSS (cathepsin S): ExTRI, NTNU curated; PMID 11970993
- CXCL10 (C-X-C motif chemokine ligand 10): CytReg, ExTRI, TRRUST; PMID 16253303, 17167270, 19342664, 19541350, 19880820, 19929594, 24127910, 24130180, 27551049, 9794404, 9858321
- CXCL8 (C-X-C motif chemokine ligand 8): CytReg, ExTRI; PMID 15057743, 18723827
- CYBB (cytochrome b-245 beta chain): DoRothEA-A, HTRI, TRRUST; PMID 9593745
- EIF2AK2 (eukaryotic translation initiation factor 2 alpha kinase 2): ExTRI, GEREDB, TRRUST; PMID 7543195, 8622878, 9333018
- FASLG (Fas ligand): ExTRI, NTNU curated, TRRUST; PMID 10725705, 11801659, 14563113
- GPT (glutamic--pyruvic transaminase): GEREDB; PMID 19628072
- HLA-A (major histocompatibility complex, class I, A): ExTRI, TRRUST; PMID 19428110
- IFIT3 (interferon induced protein with tetratricopeptide repeats 3): ExTRI, GEREDB, TRRUST; PMID 19351818, 20137113, 21056555
- IFNA1 (interferon alpha 1): CytReg, ExTRI, TRRUST; PMID 10321737, 10358173, 10406469, 11473119, 12077266, 12466898, 1371248, 14581002, 15722233, 1614874, 1712401, 17617740 and 21 more
- IFNA14 (interferon alpha 14): CytReg; PMID 15699120
- IFNA2 (interferon alpha 2): CytReg; PMID 11473119
- IFNA4 (interferon alpha 4): CytReg, GEREDB; PMID 1614874, 17785777, 9446577, 9707562, 9786932
- IFNA6 (interferon alpha 6): CytReg; PMID 9786932
- IFNG (interferon gamma): ExTRI, TRRUST; PMID 10075021, 10334391, 10404391, 10454342, 10714548, 10926836, 11564890, 11777545, 12052885, 12429737, 12479817, 12493643 and 23 more
- IFNGR1 (interferon gamma receptor 1): ExTRI, GEREDB; PMID 17030574, 9024990
- IFNL1 (interferon lambda 1): CytReg, ExTRI, NTNU curated; PMID 17785777, 22058416, 23405030
- IFNL3 (interferon lambda 3): CytReg, ExTRI; PMID 10200596, 17785777
- IL10 (interleukin 10): CytReg, DoRothEA-A, TRRUST; PMID 12817009, 28166218
- IL12A (interleukin 12A): CytReg, ExTRI, GEREDB, TRRUST; PMID 12517966, 14568984, 15240709, 15489234, 15871905, 16219795, 16622221, 16824573, 19164128, 22904313
- IL15 (interleukin 15): CytReg, ExTRI; PMID 10906187, 9490414
- IL18 (interleukin 18): CytReg, ExTRI, GEREDB; PMID 10421776, 10975835, 11180100
- IL1B (interleukin 1 beta): CytReg, ExTRI; PMID 11359842, 12759449, 19843519, 19929594, 20617571, 26206900, 9754830
- IL23A (interleukin 23 subunit alpha): CytReg, ExTRI; PMID 21097874
- IL27 (interleukin 27): CytReg, ExTRI, GEREDB, TRRUST; PMID 17227910, 17548596, 17684041, 17985330, 20083668, 20435892, 24214980, 26900987
- IL4 (interleukin 4): CytReg, ExTRI; PMID 12479817, 19556165, 25280793
- IRF2 (interferon regulatory factor 2): ExTRI, NTNU curated, TRRUST; PMID 10321737, 12493643, 1431317, 15560761, 7507207, 7630638, 8152803, 9054665
- LYZ (lysozyme): ExTRI, GEREDB; PMID 11716756
- NCF2 (neutrophil cytosolic factor 2): ExTRI, TRRUST; PMID 10570299
- NOD1 (nucleotide binding oligomerization domain containing 1): ExTRI, GEREDB; PMID 12813035
- NOS2 (nitric oxide synthase 2): ExTRI, GEREDB, NTNU curated; PMID 10075021, 10356322, 10852612, 10882409, 11042347, 11325839, 11399519, 12429737, 12902503, 16140971, 16284791, 17723228 and 7 more
- PLAAT3 (phospholipase A and acyltransferase 3): GEREDB; PMID 11973642
- PMAIP1 (phorbol-12-myristate-13-acetate-induced protein 1): ExTRI, NTNU curated; PMID 21816905
- PSMB9 (proteasome 20S subunit beta 9): ExTRI, NTNU curated, TRRUST; PMID 10764778, 10921891, 14735146, 16512786, 16703666, 18694960, 8885869, 9632673
- PTGS2 (prostaglandin-endoperoxide synthase 2): ExTRI, GEREDB; PMID 12537697, 17270146
- RIGI (RNA sensor RIG-I): ExTRI, TRRUST; PMID 17516545, 21811588, 22391244
- RSAD2 (radical S-adenosyl methionine domain containing 2): ExTRI, NTNU curated; PMID 20308629, 22547704
- SOCS1 (suppressor of cytokine signaling 1): ExTRI, GEREDB, SIGNOR, TRRUST; PMID 10820262, 19482358, 20644166
- SOCS2 (suppressor of cytokine signaling 2): SIGNOR, TRRUST; PMID 22291912
- TAP1 (transporter 1, ATP binding cassette subfamily B member): ExTRI, NTNU curated, TRRUST; PMID 14735146, 15778351, 18694960, 8885869, 9632673
- TLR3 (toll like receptor 3): ExTRI, GEREDB, NTNU curated; PMID 12672806, 21220691
- TNF (tumor necrosis factor): CytReg, ExTRI; PMID 10404391, 12165487, 16931033, 17725714, 18802049, 19805480, 23811275, 24012417, 26206900
- TNFSF13B (TNF superfamily member 13b): CytReg, ExTRI; PMID 23271704
- TRIM22 (tripartite motif containing 22): ExTRI, GEREDB, NTNU curated, TRRUST; PMID 20631312, 21683060, 23659673, 23670564, 23729439
- UPP1 (uridine phosphorylase 1): ExTRI, NTNU curated; PMID 20544543
- XAF1 (XIAP associated factor 1): ExTRI, NTNU curated; PMID 16530516, 19056926

Repressed targets (22):
- AKT1 (AKT serine/threonine kinase 1): GEREDB; PMID 18472010
- BCL2 (BCL2 apoptosis regulator): ExTRI, TRRUST; PMID 10918594, 11359801
- BCL2L2 (BCL2 like 2): GEREDB; PMID 20457620
- BIRC5 (baculoviral IAP repeat containing 5): GEREDB; PMID 15548708
- CCNB1 (cyclin B1): TRRUST; PMID 22200613
- CCND1 (cyclin D1): ExTRI, NTNU curated; PMID 17409403
- CCNE1 (cyclin E1): TRRUST; PMID 22200613
- CDK1 (cyclin dependent kinase 1): TRRUST; PMID 22200613
- CDK2 (cyclin dependent kinase 2): ExTRI, GEREDB, TRRUST; PMID 12732645, 22200613
- CDK4 (cyclin dependent kinase 4): TRRUST; PMID 22200613
- COL1A2 (collagen type I alpha 2 chain): ExTRI, GEREDB; PMID 17142024
- CXCL11 (C-X-C motif chemokine ligand 11): CytReg, ExTRI; PMID 17202361
- DST (dystonin): DoRothEA-A, ExTRI, GEREDB, NTNU curated, SIGNOR, TRRUST; PMID 15560761
- E2F1 (E2F transcription factor 1): TRRUST; PMID 22200613
- FOXP3 (forkhead box P3): ExTRI, IntAct, NTNU curated, TRRUST; PMID 18641303, 21219575
- IL12B (interleukin 12B): CytReg, ExTRI, NTNU curated, TRRUST; PMID 10657616, 10861061, 12417340, 12517966, 17635610, 17924060, 24012417
- IL6 (interleukin 6): CytReg, ExTRI; PMID 24012417, 26206900, 7499267, 7509445, 9394833
- MKI67 (marker of proliferation Ki-67): ExTRI, NTNU curated; PMID 22890831
- MYB (MYB proto-oncogene, transcription factor): ExTRI, GEREDB, TRRUST; PMID 10739671
- NOS3 (nitric oxide synthase 3): GEREDB; PMID 18472010
- SLPI (secretory leukocyte peptidase inhibitor): ExTRI, NTNU curated, TRRUST; PMID 10498899
- TERT (telomerase reverse transcriptase): ExTRI, GEREDB; PMID 12545159, 15710386

Targets with no sign in the literature, counted as activated by default (89):
- TNFSF10 (TNF superfamily member 10): CytReg, ExTRI, TRRUST; PMID 15241475, 16172134, 17617740, 21858676
- HSPA4 (heat shock protein family A (Hsp70) member 4): ExTRI; PMID 23419754
- CSF3 (colony stimulating factor 3): ExTRI; PMID 11716756
- HLA-G (major histocompatibility complex, class I, G): DoRothEA-A, ExTRI, HTRI, TRRUST; PMID 11087747, 19758196
- SP1 (Sp1 transcription factor): ExTRI; PMID 12732645, 22890831
- IL7 (interleukin 7): CytReg, ExTRI; PMID 15226432, 9164960
- LGALS3 (galectin 3): ExTRI; PMID 10557076
- TP73 (tumor protein p73): ExTRI; PMID 17725714
- TLR7 (toll like receptor 7): ExTRI; PMID 17475848
- PDGFD (platelet derived growth factor D): ExTRI; PMID 19843519, 20617571
- OPTN (optineurin): ExTRI; PMID 23811275
- TP53 (tumor protein p53): ExTRI, TRRUST; PMID 15509808, 19003964
- TAPBP (TAP binding protein): ExTRI, TRRUST; PMID 12095710, 12942211, 18694960
- DOT1L (DOT1 like histone lysine methyltransferase): ExTRI; PMID 22002246
- GAST (gastrin): ExTRI; PMID 12466898, 9491997, 9795374
- TAP2 (transporter 2, ATP binding cassette subfamily B member): ExTRI, TRRUST; PMID 11238639, 18694960
- IL12RB1 (interleukin 12 receptor subunit beta 1): ExTRI, GEREDB; PMID 18059273
- LCK (LCK proto-oncogene, Src family tyrosine kinase): ExTRI; PMID 11359801
- CXCL14 (C-X-C motif chemokine ligand 14): ExTRI; PMID 19929594
- BIRC3 (baculoviral IAP repeat containing 3): ExTRI; PMID 10751398, 23271966
- SERPINB6 (serpin family B member 6): GEREDB; PMID 10477397
- MIR342 (microRNA 342): ExTRI; PMID 19151778
- NPY2R (neuropeptide Y receptor Y2): ExTRI; PMID 23149563
- CCR5 (C-C motif chemokine receptor 5): ExTRI; PMID 18511806
- ACHE (acetylcholinesterase (Yt blood group)): ExTRI; PMID 10764778
- IGBP1 (immunoglobulin binding protein 1): ExTRI; PMID 1614874
- HLA-E (major histocompatibility complex, class I, E): ExTRI; PMID 11777545, 14530341, 8990383, 9858567
- CCL4 (C-C motif chemokine ligand 4): ExTRI; PMID 10358173
- MMP9 (matrix metallopeptidase 9): ExTRI, TRRUST; PMID 12105194
- CDKN1A (cyclin dependent kinase inhibitor 1A): ExTRI, NTNU curated, TRRUST; PMID 12420214, 12531694, 15509808, 8752276
- TG (thyroglobulin): ExTRI; PMID 21757724
- UGT1A9 (UDP glucuronosyltransferase family 1 member A9): ExTRI; PMID 1431317
- SAMHD1 (SAM and HD domain containing deoxynucleoside triphosphate triphosphohydrolase 1): ExTRI, GEREDB; PMID 10075021, 10570299, 11703094, 11781315, 12232043, 12429737, 12474233, 16413538, 18546154, 20510882, 20631312, 21345967 and 4 more
- TRIM21 (tripartite motif containing 21): ExTRI; PMID 23975864
- CREBBP (CREB binding lysine acetyltransferase): ExTRI; PMID 10570299, 15355347, 15659847
- PRKCG (protein kinase C gamma): ExTRI; PMID 14530341
- TRAF3IP2 (TRAF3 interacting protein 2): ExTRI; PMID 12759449
- SPG7 (SPG7 matrix AAA peptidase subunit, paraplegin): ExTRI; PMID 21219575
- JUN (Jun proto-oncogene, AP-1 transcription factor subunit): ExTRI; PMID 8015552
- ODC1 (ornithine decarboxylase 1): ExTRI; PMID 8034037
- AGTR2 (angiotensin II receptor type 2): ExTRI, GEREDB; PMID 20596758, 7650042
- TRIM63 (tripartite motif containing 63): ExTRI; PMID 10557076, 10934221, 11473119, 12493643, 12672806, 18641303, 20308629, 22053985, 22547704, 9795374
- IL18BP (interleukin 18 binding protein): GEREDB; PMID 11180100
- IFNA16 (interferon alpha 16): ExTRI; PMID 1614874
- EGFR (epidermal growth factor receptor): ExTRI, GEREDB; PMID 9708917
- PRL (prolactin): ExTRI; PMID 11694349, 12017556, 8015552, 9492014
- ME3 (malic enzyme 3): ExTRI; PMID 22002246
- IFI35 (interferon induced protein 35): ExTRI; PMID 23226549
- IRF1 (interferon regulatory factor 1): ExTRI; PMID 10037767, 10321737, 10358173, 11238639, 12493643, 1431317, 14656743, 15467738, 15560761, 15659847, 1614874, 17016442 and 13 more
- VCAM1 (vascular cell adhesion molecule 1): ExTRI, TRRUST; PMID 15265939, 19654051, 20864106, 22182512, 7537851, 9625761
- IDO1 (indoleamine 2,3-dioxygenase 1): ExTRI; PMID 22424783, 9731757
- SLC26A6 (solute carrier family 26 member 6): ExTRI, GEREDB, NTNU curated; PMID 18655181, 19940027
- CTNND1 (catenin delta 1): ExTRI; PMID 11703094
- GBP2 (guanylate binding protein 2): ExTRI; PMID 17293456, 19003964
- GABRA6 (gamma-aminobutyric acid type A receptor subunit alpha6): ExTRI; PMID 1614874
- ERAP2 (endoplasmic reticulum aminopeptidase 2): TRRUST; PMID 15691326
- PIGR (polymeric immunoglobulin receptor): ExTRI, NTNU curated, TRRUST; PMID 9973374
- SELL (selectin L): ExTRI; PMID 23133314
- MC1R (melanocortin 1 receptor): ExTRI; PMID 17159910
- POLH (DNA polymerase eta): TRRUST; PMID 22367195
- CAMK4 (calcium/calmodulin dependent protein kinase IV): ExTRI; PMID 10557076, 10956389, 11464288, 11675374, 12493643
- ICAM1 (intercellular adhesion molecule 1): ExTRI; PMID 7509445
- SMARCA4 (SWI/SNF related BAF chromatin remodeling complex subunit ATPase 4): ExTRI; PMID 21683060
- IL2RA (interleukin 2 receptor subunit alpha): ExTRI; PMID 18641303
- BLMH (bleomycin hydrolase): HTRI; PMID 21190945
- KRT79 (keratin 79): ExTRI; PMID 22002246
- IL17A (interleukin 17A): ExTRI; PMID 12165487
- CD38 (CD38 molecule): ExTRI; PMID 17947510
- IRF8 (interferon regulatory factor 8): ExTRI; PMID 14581002
- FGFR1 (fibroblast growth factor receptor 1): ExTRI; PMID 11278666, 18514056, 22002246, 9540062
- CD74 (CD74 molecule): ExTRI; PMID 17395590
- NCF1C (neutrophil cytosolic factor 1C (pseudogene)): ExTRI; PMID 23548829
- C1R (complement C1r): GEREDB; PMID 17159910
- POLR2K (RNA polymerase II, I and III subunit K): ExTRI; PMID 17714821
- GBP5 (guanylate binding protein 5): GOA; PMID 25774715
- STAT1 (signal transducer and activator of transcription 1): HTRI; PMID 11909852
- TRIM28 (tripartite motif containing 28): ExTRI; PMID 18381204
- KAT2B (lysine acetyltransferase 2B): ExTRI; PMID 11752148
- MAPK8 (mitogen-activated protein kinase 8): ExTRI; PMID 19056926, 22182512
- TAT (tyrosine aminotransferase): ExTRI; PMID 12021315, 15659797, 15659847, 16305739
- MYD88 (MYD88 innate immune signal transduction adaptor): ExTRI; PMID 21219575
- GHRHR (growth hormone releasing hormone receptor): ExTRI; PMID 18395009
- CD80 (CD80 molecule): ExTRI; PMID 19433065
- PSMB10 (proteasome 20S subunit beta 10): TRRUST; PMID 18694960
- IFNB1 (interferon beta 1): CytReg, ExTRI, GEREDB, TRRUST; PMID 10702232, 10848607, 11303025, 11846971, 11888675, 12077266, 1371248, 1431317, 1472868, 15494505, 1630448, 17073600 and 17 more
- TLR2 (toll like receptor 2): ExTRI; PMID 21219575
- C4B_2 (complement component 4B (Chido/Rodgers blood group), copy 2): ExTRI; PMID 21345967
- OGN (osteoglycin): DoRothEA-A, ExTRI, GEREDB, HTRI, TRRUST; PMID 12020827, 12835654
- SLC22A6 (solute carrier family 22 member 6): ExTRI; PMID 11359801
